MNXR122115: epsilon-carotene hydroxylase

Reaction: 3-hydroxy-epsilon,epsilon-carotene (MNXM13310) + Acceptor (MNXM8975) + H2O (WATER) = a reduced two electron carrier (MNXM36) + epsilon-carotene (MNXM7341) + O2 (MNXM735438)
Not balanced or not checked.
Compounds:
- 3-hydroxy-epsilon,epsilon-carotene (MNXM13310; metacycM:CPD-7415), C40H56O, charge 0, SMILES CC1=CCCC(C)(C)[C@H]1/C=C/C(C)=C/C=C/C(C)=C/C=C/C=C(C)/C=C/C=C(C)/C=C/[C@H]1C(C)=C[C@H](O)CC1(C)C
- Acceptor (MNXM8975; keggC:C00028)
- H2O (WATER; mnx:WATER), H2O, charge 0, SMILES [H]O[H]
- a reduced two electron carrier (MNXM36; metacycM:Donor-H2), H4*, charge 0, SMILES [H][*]([H])([H])[H]
- epsilon-carotene (MNXM7341; metacycM:CPD-7414), C40H56, charge 0, SMILES CC1=CCCC(C)(C)[C@H]1/C=C/C(C)=C/C=C/C(C)=C/C=C/C=C(C)/C=C/C=C(C)/C=C/[C@H]1C(C)=CCCC1(C)C
- O2 (MNXM735438; chebi:15379), O2, charge 0, SMILES O=O
EC numbers: 1.14.99; 1.14.99.-

The same reaction in each source database:
- MetaCyc RXN-8030 (epsilon-carotene hydroxylase): epsilon-carotene + dioxygen + a reduced two electron carrier => 3-hydroxy-epsilon,epsilon-carotene + H2O + an oxidized electron carrier
- ModelSEED rxn24575 (epsilon-carotene hydroxylase; RXN-8030.c): O2 + epsilon-Carotene + Donor-H2 = H2O + Acceptor + epsilon,epsilon-carotene-3-diol
